Category: NRXN
Organism: Homo sapiens
Source: CellChatDB, pathway

Members (14):
1. CLSTN1, CLSTN2, CLSTN3, DAG1, LRRTM1, LRRTM2, LRRTM3, LRRTM4, NLGN1, NLGN2, NLGN3, NRXN1, NRXN2, NRXN3